Organism: Yersinia pseudotuberculosis serotype I (strain IP32953)

Sub-pathway: S-adenosyl-L-methionine from L-methionine
Step 1 of 1: S-adenosylmethionine synthase, gene metK (YPTB3203), UniProt Q666P5, EC 2.5.1.6
  L-methionine + ATP + H2O = S-adenosyl-L-methionine + phosphate + diphosphate [RHEA:21080]
  Cofactors: Mg(2+), K(+)
  Location: Cytoplasm
  Evidence for the pathway: by sequence model

Pathway: S-adenosyl-L-methionine biosynthesis (amino-acid biosynthesis) in Yersinia pseudotuberculosis serotype I (strain IP32953).
